MYO6 (myosin VI)
Homo sapiens, CollecTRI2

Regulator class: candidate transcription cofactor
Content: signed links from curated resources and from text mining of abstracts (ExTRI2); counts in brackets are statements of an increase or a decrease

Activated targets (16):
- VEGFA (vascular endothelial growth factor A): ExTRI2 (2 up, 0 down); PMID 19855435
- GJA1 (gap junction protein alpha 1): ExTRI2; PMID 28096472
- TNF (tumor necrosis factor): ExTRI2; PMID 25770220
- CDH23 (cadherin related 23): ExTRI2; PMID 27111754
- BCL2 (BCL2 apoptosis regulator): ExTRI2; PMID 27515005
- AR (androgen receptor): ExTRI2; PMID 19787211
- NFATC1 (nuclear factor of activated T cells 1): ExTRI2; PMID 37816396
- LDLR (low density lipoprotein receptor): ExTRI2; PMID 16949370
- CCNA2 (cyclin A2): ExTRI2; PMID 27515005
- AKT1 (AKT serine/threonine kinase 1): ExTRI2; PMID 28348208
- TP53 (tumor protein p53): ExTRI2; PMID 16507995
- CCND1 (cyclin D1): ExTRI2; PMID 27515005
- SLC34A2 (solute carrier family 34 member 2): ExTRI2; PMID 26286357
- AKT3 (AKT serine/threonine kinase 3): ExTRI2; PMID 27431378
- AKT1S1 (AKT1 substrate 1): ExTRI2 (2 up, 0 down); PMID 27431378
- KLK3 (kallikrein related peptidase 3): ExTRI2; PMID 19855435

Repressed targets (14):
- BAX (BCL2 associated X, apoptosis regulator): ExTRI2; PMID 27515005
- CASP3 (caspase 3): ExTRI2 (0 up, 2 down); PMID 27561828, 27515005
- CDKN1A (cyclin dependent kinase inhibitor 1A): ExTRI2; PMID 27515005
- CFTR (CF transmembrane conductance regulator): ExTRI2 (1 up, 1 down); PMID 15247260, 26286357
- COL11A2 (collagen type XI alpha 2 chain): ExTRI2; PMID 27431378
- DNAH8 (dynein axonemal heavy chain 8): ExTRI2; PMID 15123708
- HES5 (hes family bHLH transcription factor 5): ExTRI2; PMID 23691122
- MYO5A (myosin VA): ExTRI2; PMID 22213699
- PARP1 (poly(ADP-ribose) polymerase 1): ExTRI2; PMID 27561828
- PTPRQ (protein tyrosine phosphatase receptor type Q): ExTRI2; PMID 18412156
- RAC1 (Rac family small GTPase 1): ExTRI2 (1 up, 1 down); PMID 27018747, 36747801
- SLC9A3 (solute carrier family 9 member A3): ExTRI2 (1 up, 2 down); PMID 26286357, 24928903, 19158399
- SOX2 (SRY-box transcription factor 2): ExTRI2; PMID 23691122
- TXNIP (thioredoxin interacting protein): ExTRI2; PMID 17071605

Targets with no sign in the literature, given a positive sign by the database's default rules (7):
- CALCOCO2 (calcium binding and coiled-coil domain 2): ExTRI2; PMID 17635994
- CDH1 (cadherin 1): ExTRI2; PMID 19787211
- DCTN6 (dynactin subunit 6): ExTRI2; PMID 16949370
- EIF6 (eukaryotic translation initiation factor 6): ExTRI2; PMID 16949370
- GOLGA2 (golgin A2): ExTRI2; PMID 37816396
- PLAU (plasminogen activator, urokinase): ExTRI2; PMID 16949370
- VCL (vinculin): ExTRI2; PMID 17664339
